A compound

Properties
* Formula: C13H19NO3
* Exact mass: 237.1365
* Mol weight: 237.29

Classification
* Phytochemical compounds > Alkaloids > Alkaloids derived from tyrosine > Isoquinoline alkaloids

This compound is Gigantine.
KEGG compound C09445

Cross-references
* CAS: 32829-58-6
* PubChem: 11636
* ChEBI: 5351
* KNApSAcK: C00001860
* J-GLOBAL: J99.738B
